Organism: Mus musculus

Ligands in cell-cell communication lists:
Tph1 (Tryptophan 5-hydroxylase 1): listed by Cain 2020, LIANA mouse consensus, NicheNet v1, OmniPath ligrecextra; stimulation; PMID 32196115, 10953292
5-HT-DOPA (made or released through Ddc): listed by CellChatDB v2; SerotoninDopamin signalling; non-protein signaling
5HT (made or released through Tph1+Tph2+Ddc+Slc18a1+Slc18a2): listed by NeuronChatDB; Neurotransmitter
Agt (Angiotensinogen): listed by NicheNet v1; predicted
Anxa1 (Annexin A1): listed by NicheNet v1; predicted
Apln (Apelin): listed by NicheNet v1; predicted
App (Amyloid-beta precursor protein): listed by NicheNet v1; predicted
C3 (Complement C3): listed by NicheNet v1; predicted
Ccl19 (C-C motif chemokine 19): listed by NicheNet v1; predicted
Ccl20 (C-C motif chemokine 20): listed by NicheNet v1; predicted
Ccl21a (C-C motif chemokine 21a): listed by NicheNet v1; predicted
Ccl25 (C-C motif chemokine 25): listed by NicheNet v1; predicted
Ccl28 (C-C motif chemokine 28): listed by NicheNet v1; predicted
Ccl5 (C-C motif chemokine 5): listed by NicheNet v1; predicted
Cort (Cortistatin): listed by NicheNet v1; predicted
Cxcl1 (Growth-regulated alpha protein): listed by NicheNet v1; predicted
Cxcl10 (C-X-C motif chemokine 10): listed by NicheNet v1; predicted
Cxcl11 (C-X-C motif chemokine 11): listed by NicheNet v1; predicted
Cxcl12 (Stromal cell-derived factor 1): listed by NicheNet v1; predicted
Cxcl13 (C-X-C motif chemokine 13): listed by NicheNet v1; predicted
Cxcl16 (C-X-C motif chemokine 16): listed by NicheNet v1; predicted
Cxcl2 (C-X-C motif chemokine 2): listed by NicheNet v1; predicted
Cxcl5 (C-X-C motif chemokine 5): listed by NicheNet v1; predicted
Cxcl9 (C-X-C motif chemokine 9): listed by NicheNet v1; predicted
Gal (Galanin peptides): listed by NicheNet v1; predicted
Gm13306: listed by NicheNet v1; predicted
Hc: listed by NicheNet v1; predicted
Hebp1 (Heme-binding protein 1): listed by NicheNet v1; predicted
Insl5 (Insulin-like peptide INSL5): listed by NicheNet v1; predicted
Kng1 (Kininogen-1): listed by NicheNet v1; predicted
Nms (Neuromedin-S): listed by NicheNet v1; predicted
Nmu (Neuromedin-U): listed by NicheNet v1; predicted
Npb (Neuropeptide B): listed by NicheNet v1; predicted
Npw: listed by NicheNet v1; predicted
Npy (Pro-neuropeptide Y): listed by NicheNet v1; predicted
Pdyn (Proenkephalin-B): listed by NicheNet v1; predicted
Penk (Proenkephalin-A): listed by NicheNet v1; predicted
Pf4 (Platelet factor 4): listed by NicheNet v1; predicted
Pmch (Pro-MCH): listed by NicheNet v1; predicted
Pnoc (Prepronociceptin): listed by NicheNet v1; predicted
Pomc (Pro-opiomelanocortin): listed by NicheNet v1; predicted
Ppbp: listed by NicheNet v1; predicted
Ppy (Pancreatic polypeptide prohormone): listed by NicheNet v1; predicted
Pyy (Peptide YY): listed by NicheNet v1; predicted
Rln3 (Relaxin-3): listed by NicheNet v1; predicted
Saa1 (Serum amyloid A-1 protein): listed by NicheNet v1; predicted
Serotonin: listed by MEBOCOST; metabolite receptor; PMID 16251523
Sst (Somatostatin): listed by NicheNet v1; predicted
Tph1+Slc18a1: listed by CellChatDB v2; 5-HT signalling; non-protein signaling; PMID 23328530
Tph1+Slc18a2: listed by CellChatDB v2; 5-HT signalling; non-protein signaling; PMID 23328530
Tph1+Slc6a4: listed by CellChatDB v2; 5-HT signalling; non-protein signaling; PMID 23328530
Tph2+Slc18a1: listed by CellChatDB v2; 5-HT signalling; non-protein signaling; PMID 23328530
Tph2+Slc18a2: listed by CellChatDB v2; 5-HT signalling; non-protein signaling; PMID 23328530
Tph2+Slc6a4: listed by CellChatDB v2; 5-HT signalling; non-protein signaling; PMID 23328530

Receptor: Htr1a
Protein name: 5-hydroxytryptamine receptor 1A